Regulon: MetR regulon
Organism: Shewanella amazonensis SB2B
Source: RegPrecise 3
Regulator type: Transcription factor
Regulation mode: activator (repressor)
Size: 5 genes in 4 operons
Method: comparative genomics reconstruction; positions are relative to the first gene's start codon
Biological process: Methionine biosynthesis
Effector: Homocysteine
Regulator family: LysR
Regulator locus tag: Sama_2628
Regulog: MetR - Shewanellaceae

Regulated operons:
- metR. Sites: ATGAGCACATTTCAA at -141 (score 4.4); ACGAATTGTGTTCAC at -48 (score 4.1); ATGAACAAACTTCAT at -26 (score 4.5). Genes: metR (Sama_2628): Homocysteine-responsive transcriptional regulator of methionine metabolism, LysR family.
- glyA. Site: ATGAAACACAGTCAT at -120 (score 3.7). Genes: glyA (Sama_1014): Serine hydroxymethyltransferase (EC 2.1.2.1).
- ilvI-ilvH. Sites: CTGAAAGCGATTTAT at -341 (score 3.4); TTGAATTTTCTTTAA at -245 (score 3.7). Genes: ilvI (Sama_2018): Acetolactate synthase large subunit (EC 2.2.1.6); ilvH (Sama_2019): Acetolactate synthase small subunit (EC 2.2.1.6).
- metE. Sites: ATGAAGTTTGTTCAT at -153 (score 4.5); GTGAACACAATTCGT at -131 (score 4.1). Genes: metE (Sama_2627): 5-methyltetrahydropteroyltriglutamate--homocysteine methyltransferase (EC 2.1.1.14).
